Caption: Proposed biosynthetic pathway of 1-4. The 3-HBA generated by Nat-hyg5 from chorismate, the end product of shikimate pathway, could be accepted as a starter unit to produce 1-4 by neoantimycin NRPS-PKS, which originally uses 3-FAS as starting precursor to produce 5 and 6 (, ). A, adenylation; T, thiolation; C, condensation; KR, ketoreductase; KS, ketosynthase; AT, acyltransferase; MT, methyltransferase; ACP, acyl-carrier protein; TE, thioesterase. The dimethyl extender unit in M4 was confirmed to be generated by the MT domain acting twice upon a malonate unit loaded by the AT domain ().
Paper: Biosynthesis of depsipeptides with a 3-hydroxybenzoate moiety and selective anticancer activities involves a chorismatase. Yaoyao Shen, et al. J Biol Chem. 2020 Apr 17;295(16):5509-5518. PMC7170507, F3
Pathway figure: Proposed biosynthetic pathway of 1-4
